A KEGG ortholog group

[Reactions catalysed]
ATP + Propanoyl-CoA + HCO3- <=> ADP + Orthophosphate + (S)-Methylmalonyl-CoA (R01859)

[Pathways]
Valine, leucine and isoleucine degradation (map00280)
Glyoxylate and dicarboxylate metabolism (map00630)
Propanoate metabolism (map00640)
Metabolic pathways (map01100)
Biosynthesis of secondary metabolites (map01110)
Microbial metabolism in diverse environments (map01120)
Carbon metabolism (map01200)

[Modules]
Ethylmalonyl pathway (M00373)
Propanoyl-CoA metabolism, propanoyl-CoA => succinyl-CoA (M00741)

[Diseases]
Propionic acidemia (H00175)
Secondary hyperammonemia (H01400)

[Functional classification]
Enzymes > 2. Transferases > 2.1  Transferring one-carbon groups > 2.1.3  Carboxy- and carbamoyltransferases > 2.1.3.15  acetyl-CoA carboxytransferase
Enzymes > 6. Ligases > 6.4  Forming carbon-carbon bonds > 6.4.1  Ligases that form carbon-carbon bonds (only sub-subclass identified to date) > 6.4.1.3  propionyl-CoA carboxylase

The ortholog described above: propionyl-CoA carboxylase beta subunit
KEGG ortholog K01966
Symbol: PCCB, pccB
EC: 6.4.1.3, 2.1.3.15

[Genes in model organisms]
Homo sapiens (human): PCCB
Mus musculus (house mouse): Pccb
Caenorhabditis elegans (nematode): pccb-1
Bacillus subtilis subsp. subtilis 168: yqjD
Rattus norvegicus (rat): Pccb
Danio rerio (zebrafish): pccb

[Cross-references]
COG: COG4799
GO: 0004658

[References]
Jiang H et al. Characterization of four variant forms of human propionyl-CoA carboxylase expressed in Escherichia coli. J Biol Chem 280:27719-27 (2005) doi:10.1074/jbc.M413281200
